Spermidine biosynthesis in Xanthomonas campestris pv. campestris (strain 8004)

Class: Amine and polyamine biosynthesis

Sub-pathway: spermidine from putrescine
Step 1 of 1: Polyamine aminopropyltransferase, gene speE (XC_3954), UniProt Q4UPN0, EC 2.5.1.16
  S-adenosyl 3-(methylsulfanyl)propylamine + putrescine = S-methyl-5'-thioadenosine + spermidine + H(+) [RHEA:12721]
  Location: Cytoplasm
  Function: Catalyzes the irreversible transfer of a propylamine group from the amino donor S-adenosylmethioninamine (decarboxy-AdoMet) to putrescine (1,4-diaminobutane) to yield spermidine.
  Evidence for the pathway: by sequence model
